Drug: Diacetolol hydrochloride (USAN)
KEGG drug D03759

Properties:
Formula: C16H24N2O4. HCl
Exact mass: 344.1503
Mol weight: 344.83

Efficacy:
Antiarrhythmic, beta-Adrenergic receptor antagonist

Targets:
ADRB

Pathways of the targets:
Neuroactive ligand-receptor interaction (hsa04080)
Adrenergic signaling in cardiomyocytes (hsa04261)

Interactions:
Drug interaction

Class:
Cardiovascular agent
DG01466  Adrenergic receptor antagonist
DG01464  beta-Adrenergic receptor antagonist (Beta blocker)
DG01653  Antiarrhythmics
DG01806  Class II antiarrhythmic agent

Classification:
Drug groups > Cardiovascular agent > DG01466  Adrenergic receptor antagonist > DG01464  beta-Adrenergic receptor antagonist (Beta blocker)
Drug groups > Cardiovascular agent > DG01653  Antiarrhythmics > DG01806  Class II antiarrhythmic agent
Target-based classification of drugs > G Protein-coupled receptors > Rhodopsin family > Adrenaline > ADRB

Comment:
Propranolol derivative

Cross-references:
CAS: 69796-04-9
PubChem: 17397848
LigandBox: D03759
